Type: complex
Organism: Homo sapiens

Curated causal relations that act on it:
acetylcholine (small molecule) up-regulates the activity of [this complex] by chemical activation.
  Evidence (PMID 25460185; Homo sapiens, neuron): Neuronal nicotinic acetylcholine receptors (nAChRs) are a heterogeneous family of pentameric ligand-gated cation channels that are expressed throughout the brain and involved in a wide range of physiological and pathophysiological processes. The nAChR subtypes share a common basic structure, but their biophysical and pharmacological properties depend on their subunit composition, which is therefore central to understanding their function in the nervous system and discovering new subtype selective drugs.The variety of subtypes in the mammalian nervous system, is mainly due to the diversity of the possible combinations of the eleven neuronal subunits (all but α8) expressed in this animal class. nAChR subtypes can be divided into two main classes: 1) αBgtx-sensitive subtypes which can be homomeric or heteromeric, and are made up of the α7, α9 and α10 subunits; and 2) αBtgx-insensitive receptors, which are heteromeric combinations of α2–6 and β2–4 subunits that bind nicotine with high affinity but not αBgtx (Fig. 1B)

nicotine (small molecule) up-regulates the activity of [this complex] by chemical activation.
  Evidence (PMID 25460185; Homo sapiens, neuron): Neuronal nicotinic acetylcholine receptors (nAChRs) are a heterogeneous family of pentameric ligand-gated cation channels that are expressed throughout the brain and involved in a wide range of physiological and pathophysiological processes. The nAChR subtypes share a common basic structure, but their biophysical and pharmacological properties depend on their subunit composition, which is therefore central to understanding their function in the nervous system and discovering new subtype selective drugs.The variety of subtypes in the mammalian nervous system, is mainly due to the diversity of the possible combinations of the eleven neuronal subunits (all but α8) expressed in this animal class. nAChR subtypes can be divided into two main classes: 1) αBgtx-sensitive subtypes which can be homomeric or heteromeric, and are made up of the α7, α9 and α10 subunits; and 2) αBtgx-insensitive receptors, which are heteromeric combinations of α2–6 and β2–4 subunits that bind nicotine with high affinity but not αBgtx (Fig. 1B)

CHRNA3 (Neuronal acetylcholine receptor subunit alpha-3) is a component of [this complex].
  Evidence (PMID 25460185; Homo sapiens, neuron): Neuronal nicotinic acetylcholine receptors (nAChRs) are a heterogeneous family of pentameric ligand-gated cation channels that are expressed throughout the brain and involved in a wide range of physiological and pathophysiological processes. The nAChR subtypes share a common basic structure, but their biophysical and pharmacological properties depend on their subunit composition, which is therefore central to understanding their function in the nervous system and discovering new subtype selective drugs.The variety of subtypes in the mammalian nervous system, is mainly due to the diversity of the possible combinations of the eleven neuronal subunits (all but α8) expressed in this animal class. nAChR subtypes can be divided into two main classes: 1) αBgtx-sensitive subtypes which can be homomeric or heteromeric, and are made up of the α7, α9 and α10 subunits; and 2) αBtgx-insensitive receptors, which are heteromeric combinations of α2–6 and β2–4 subunits that bind nicotine with high affinity but not αBgtx (Fig. 1B)

CHRNA5 (Neuronal acetylcholine receptor subunit alpha-5) is a component of [this complex].
  Evidence (PMID 25460185; Homo sapiens, neuron): Neuronal nicotinic acetylcholine receptors (nAChRs) are a heterogeneous family of pentameric ligand-gated cation channels that are expressed throughout the brain and involved in a wide range of physiological and pathophysiological processes. The nAChR subtypes share a common basic structure, but their biophysical and pharmacological properties depend on their subunit composition, which is therefore central to understanding their function in the nervous system and discovering new subtype selective drugs.The variety of subtypes in the mammalian nervous system, is mainly due to the diversity of the possible combinations of the eleven neuronal subunits (all but α8) expressed in this animal class. nAChR subtypes can be divided into two main classes: 1) αBgtx-sensitive subtypes which can be homomeric or heteromeric, and are made up of the α7, α9 and α10 subunits; and 2) αBtgx-insensitive receptors, which are heteromeric combinations of α2–6 and β2–4 subunits that bind nicotine with high affinity but not αBgtx (Fig. 1B)

CHRNB2 (Neuronal acetylcholine receptor subunit beta-2) is a component of [this complex].
  Evidence (PMID 25460185; Homo sapiens, neuron): Neuronal nicotinic acetylcholine receptors (nAChRs) are a heterogeneous family of pentameric ligand-gated cation channels that are expressed throughout the brain and involved in a wide range of physiological and pathophysiological processes. The nAChR subtypes share a common basic structure, but their biophysical and pharmacological properties depend on their subunit composition, which is therefore central to understanding their function in the nervous system and discovering new subtype selective drugs.The variety of subtypes in the mammalian nervous system, is mainly due to the diversity of the possible combinations of the eleven neuronal subunits (all but α8) expressed in this animal class. nAChR subtypes can be divided into two main classes: 1) αBgtx-sensitive subtypes which can be homomeric or heteromeric, and are made up of the α7, α9 and α10 subunits; and 2) αBtgx-insensitive receptors, which are heteromeric combinations of α2–6 and β2–4 subunits that bind nicotine with high affinity but not αBgtx (Fig. 1B)

Regulated entity: Neuronal nicotinic acetylcholine receptor complex, alpha3-alpha5-beta2
Identifier: SIGNOR-C594
Members: CHRNA3, CHRNA5, CHRNB2